KLC4: innate immunity interactions
Curated in InnateDB. Organism: Homo sapiens.

APP physically associates with KLC4 (physical association). protein array, PMID 21832049